Pyridoxine 5'-phosphate biosynthesis in Pseudoalteromonas translucida (strain TAC 125)

Class: Cofactor biosynthesis

Sub-pathway: pyridoxine 5'-phosphate from D-erythrose 4-phosphate
Step 1 of 5: D-erythrose-4-phosphate dehydrogenase, gene epd (PSHAa0594), UniProt Q3ILL8, EC 1.2.1.72
  D-erythrose 4-phosphate + NAD(+) + H2O = 4-phospho-D-erythronate + NADH + 2 H(+) [RHEA:12056]
  Location: Cytoplasm
  Evidence for the pathway: by sequence model
Step 2 of 5: Erythronate-4-phosphate dehydrogenase, gene pdxB (PSHAa2079), UniProt Q3IF36, EC 1.1.1.290
  4-phospho-D-erythronate + NAD(+) = (R)-3-hydroxy-2-oxo-4-phosphooxybutanoate + NADH + H(+) [RHEA:18829]
  Location: Cytoplasm
  Evidence for the pathway: by sequence model
Step 3 of 5: Phosphoserine aminotransferase, gene serC (PSHAa1422), UniProt Q3ILA3, EC 2.6.1.52
  O-phospho-L-serine + 2-oxoglutarate = 3-phosphooxypyruvate + L-glutamate [RHEA:14329]
  4-(phosphooxy)-L-threonine + 2-oxoglutarate = (R)-3-hydroxy-2-oxo-4-phosphooxybutanoate + L-glutamate [RHEA:16573]
  Cofactors: pyridoxal 5'-phosphate
  Location: Cytoplasm
  Evidence for the pathway: by sequence model
Step 4 of 5: 4-hydroxythreonine-4-phosphate dehydrogenase, gene pdxA (PSHAa2634), UniProt Q3IFD2, EC 1.1.1.262
  4-(phosphooxy)-L-threonine + NAD(+) = 3-amino-2-oxopropyl phosphate + CO2 + NADH [RHEA:32275]
  Cofactors: Zn(2+), Mg(2+), Co(2+)
  Location: Cytoplasm
  Evidence for the pathway: by sequence model
Step 5 of 5: Pyridoxine 5'-phosphate synthase, gene pdxJ (PSHAa0735), UniProt Q3IDK9, EC 2.6.99.2
  3-amino-2-oxopropyl phosphate + 1-deoxy-D-xylulose 5-phosphate = pyridoxine 5'-phosphate + phosphate + 2 H2O + H(+) [RHEA:15265]
  Location: Cytoplasm
  Evidence for the pathway: by sequence model
